Organism: Homo sapiens

Regulation collected from pathway and interaction resources:
CSNK2A2 (Casein kinase II subunit alpha') acts on [this gene product] [ACSN, NetworKIN; PMID 11972333, 15066279, 18583988, 19118383, 20471329, 20507565, 20533398, 21118972, 21576760, 21592330, 17570479]
ATM (Serine-protein kinase ATM) acts on [this gene product] [SPIKE; PMID 17525332]
ATR (Serine/threonine-protein kinase ATR) acts on [this gene product] [SPIKE; PMID 17478428]
SP1 (Transcription factor Sp1) induces transcription of [this gene product] [ExTRI, NTNU.Curated; PMID 14585961]
SP3 (Transcription factor Sp3) induces transcription of [this gene product] [ARACNe-GTEx, RegNetwork, TRED, TRRUST, DoRothEA confidence A; PMID 14585961]
hsa-miR-155-5p targets the mRNA of [this gene product] [miRTarBase; PMID 20351277]
hsa-miR-21 targets the mRNA of [this gene product] [miRTarBase; PMID 21078976]
Small molecules without a cited paper, each acts on [this gene product]: 3385, 36314, 5394, 60953 [CancerDrugsDB]
Binding partners, no direction known: BRCA1 [HINT, Lit-BM-17, SPIKE; PMID 10783165, 11498787, 16260778, 25184681, 17145710]; MCM9 [HINT, IntAct; PMID 26300262, 35271311]; MSH2 [BioGRID, DIP, HINT, HPRD, IntAct, Lit-BM-17, SPIKE; PMID 9428522, 19377479, 10029069, 10856833, 17531815, 26496610, 33961781, 34591612, 35271311, 36715327, 7604264, 8942985, 9774676, 25241761, 10748159, 10783165, 14657349, 15064730, 17145710]; PCNA [ELM, HINT, HPRD, Lit-BM-17, SPIKE; PMID 11005803, 11056476, 31134302, 11274057, 15225546, 26496610, 35271311, 12171929, 21725088, 22232658, 24958773, 16189514, 18157157]

Intercellular roles and location: intracellular

Target: MSH6
Identifier: P52701
Protein name: DNA mismatch repair protein Msh6